Candidate Homo sapiens genes, from OCR of the figure and alias matching: MTG1, NT5C2, ATP8A2, APRT, MFAP1, WDTC1, IMPA1, BRAP, EMP2, CAMP

Caption: Purine metabolites are shown. Differences between Shu-Ctrl and WT-Ctrl flies are indicated as follows: red boxes, upregulated (FDR < 0.05); pink boxes, upregulated (FDR < 0.1); blue boxes, downregulated (FDR < 0.05); cyan boxes, downregulated (FDR < 0.1); yellow boxes, unchanged; white boxes, not measured. Fold change (FC) values are shown, where FC > 1 denotes an increase and FC < 1 denotes a decrease in metabolite levels in Shu-Ctrl flies relative to WT-Ctrl flies. red boxes, upregulated (FDR < 0.05); pink boxes, upregulated (FDR < 0.1); blue boxes, downregulated (FDR < 0.05); cyan boxes, downregulated (FDR < 0.1); yellow boxes, unchanged; white boxes, not measured. Fold change (FC) values are shown, where FC > 1 denotes an increase and FC < 1 denotes a decrease in metabolite levels in Shu-Ctrl flies relative to WT-Ctrl flies
Paper: Effects of a Gain-of-Function Mutation in the Voltage-Gated Sodium Channel Gene, and of Dietary α-Linolenic Acid Supplementation, on Whole-Body Metabolism in Drosophila. Karina Kruth, et al. Res Sq. 2025 Oct 14;51(1). PMC12633168, F6
Pathway figure: The paraShu mutation on metabolites in the purine pathway
